Regulator: SEMA3A
Type: protein
Organism: Homo sapiens
Identifier: Q14563
Protein name: Semaphorin-3A

Targets:
1. SEMA3A up-regulates the activity of NRP1 by binding. PMID 25335892
2. SEMA3A up-regulates the activity of PLXNA1 by binding. PMID 25335892
3. SEMA3A up-regulates PLXNA2 by binding. PMID 10679438
4. SEMA3A up-regulates the activity of PLXNA4 by binding. PMID 25335892
5. SEMA3A down-regulates NRP1 by binding. PMID 10196546